protein BCP1
KEGG ortholog K15262
Symbol: BCP1, BCCIP

[Functional classification]
  KEGG Orthology (KO) > Brite Hierarchies > Protein families: genetic information processing > Ribosome biogenesis
  Ribosome biogenesis > Eukaryotic type > Other ribosome biogenesis factors

[Genes in model organisms]
  Homo sapiens (human): BCCIP
  Mus musculus (house mouse): Bccip
  Drosophila melanogaster (fruit fly): CG9286
  Caenorhabditis elegans (nematode): ZK1127.4
  Saccharomyces cerevisiae (budding yeast): BCP1
  Arabidopsis thaliana (thale cress): AT2G44510
  Rattus norvegicus (rat): Bccip
  Danio rerio (zebrafish): bccip
  Schizosaccharomyces pombe (fission yeast): SPOM_SPCC613.08
  Oryza sativa japonica (Japanese rice): 4334821

[References]
  Audhya A and Emr SD. Regulation of PI4,5P2 synthesis by nuclear-cytoplasmic shuttling of the Mss4 lipid kinase. EMBO J 22:4223-36 (2003) doi:10.1093/emboj/cdg397
